Glycolysis/Gluconeogenesis in Lactiplantibacillus plantarum
Subsystem of Ankrah2021 - Genome scale metabolic model of Drosophila gut microbe Lactobacillus plantarum (BioModels MODEL2002040006), a genome-scale metabolic model of Lactiplantibacillus plantarum. It holds 4 reactions and 9 genes.

1. Phosphofructokinase, EC 2.7.1.11
   ATP + D-Fructose 6-phosphate -> ADP + D-Fructose 1,6-bisphosphate + H+  (cytoplasm)
   Genes: LpDm1_0148 or LpDm1_0440 or LpDm1_0092

2. Triose-phosphate isomerase, EC 5.3.1.1
   Glyceraldehyde 3-phosphate <-> Dihydroxyacetone phosphate  (cytoplasm)
   Genes: LpDm1_1274

3. Glyceraldehyde-3-phosphate dehydrogenase, EC 1.2.1.12
   Glyceraldehyde 3-phosphate + Nicotinamide adenine dinucleotide + Phosphate <-> 3-Phospho-D-glyceroyl phosphate + H+ + Nicotinamide adenine dinucleotide - reduced  (cytoplasm)
   Genes: LpDm1_1272

4. Pyruvate dehydrogenase, EC 1.8.1.4, 1.2.4.1, 2.3.1.12
   Coenzyme A + Nicotinamide adenine dinucleotide + Pyruvate -> Acetyl-CoA + CO2 + Nicotinamide adenine dinucleotide - reduced  (cytoplasm)
   Genes: LpDm1_1096 and LpDm1_1097 and LpDm1_1098 and LpDm1_1099

Genes: LpDm1_0148, LpDm1_0440, LpDm1_0092, LpDm1_1274, LpDm1_1272, LpDm1_1096, LpDm1_1097, LpDm1_1098, LpDm1_1099